AKNAD1 (Homo sapiens): relations recorded in Comparative Toxicogenomics Database

AKNAD1 is affected by Arsenic [PMID 32525701]; N(alpha)-methyl-L-tryptophan [PMID 31054353]; S-(1,2-dichlorovinyl)-L-cysteine [PMID 35811015]; aristolochic acid A [PMID 33212167]; benzo[a]pyrene [PMID 27901495]; bisphenol A [PMID 31601247]; folic acid [PMID 21867686]; fulvestrant [PMID 31601247]; lipopolysaccharide [PMID 35811015]; methylmercury chloride [PMID 28001369]; tebuconazole [PMID 30458266].